Organism: Homo sapiens
Type: enzyme
General function: Involved in protein binding
Domains: I-set (PF07679), Fz (PF01392), Kringle (PF00051)

## Associated metabolites
Adenosine triphosphate; ADP

## Gene Ontology
Component: integral to plasma membrane; integral to membrane; intrinsic to membrane; membrane part; cell part
Function: transmembrane receptor protein tyrosine kinase activity; protein tyrosine kinase activity; protein kinase activity; purine nucleoside binding; binding; catalytic activity; nucleoside binding; transferase activity; kinase activity; transferase activity, transferring phosphorus-containing groups; protein binding; atp binding; adenyl ribonucleotide binding; adenyl nucleotide binding
Process: protein amino acid phosphorylation; signaling pathway; enzyme linked receptor protein signaling pathway; transmembrane receptor protein tyrosine kinase signaling pathway; metabolic process; phosphorylation; cell surface receptor linked signaling pathway; signaling; cellular metabolic process; phosphate metabolic process; phosphorus metabolic process

## References
PMID 15489334, PMID 11181995

Protein: ROR1 protein (gene ROR1, UniProt Q01973, HMDBP09450, locus 1p32-p31); also called SubName: Receptor tyrosine kinase-like orphan receptor 1, SubName: Receptor tyrosine kinase-like orphan receptor 1, isoform CRA_b